# trehalose/maltose transport system substrate-binding protein
KEGG ortholog K10236
Symbol: thuE, lpqY

Pathways
ABC transporters (map02010)

Functional classification
KEGG Orthology (KO) > Brite Hierarchies > Protein families: signaling and cellular processes > Transporters
Transporters > ABC transporters, prokaryotic type > Saccharide, polyol, and lipid transporters > Trehalose/maltose transporter

Genes in model organisms
Mycobacterium tuberculosis H37Rv: lpqY

Cross-references
COG: COG1653
TC: 3.A.1.1

References
Schneider E. ABC transporters catalyzing carbohydrate uptake. Res Microbiol 152:303-10 (2001) doi:10.1016/S0923-2508(01)01201-3
Jensen JB et al. Redundancy in periplasmic binding protein-dependent transport systems for trehalose, sucrose, and maltose in Sinorhizobium meliloti. J Bacteriol 184:2978-86 (2002) doi:10.1128/JB.184.11.2978-2986.2002
Kalscheuer R et al. Trehalose-recycling ABC transporter LpqY-SugA-SugB-SugC is essential for virulence of Mycobacterium tuberculosis. Proc Natl Acad Sci U S A 107:21761-6 (2010) doi:10.1073/pnas.1014642108
